CAPZA1: pathway-derived functional interactions
Reactome functional interaction network. Organism: Homo sapiens.

- CAPZA1 acts on [activation] AR, FKBP4, HSP90AA1, HSP90AB1, NR3C1, NR3C2, PGR, PTGES3.
- CAPZA1 is acted on by [activation] RAB18, RAB3GAP1, RAB3GAP2, STRC.
- CAPZA1 is functionally linked, without direction, to [same complex, shared input] ACTR10, ACTR1A, ANK1, ANK2, ANK3, ARCN1, BET1, BICD1, CAPZB, CARMIL1, CD55, CD59, CENPE, COPA, COPB1, COPB2, COPE, COPG1, COPG2, COPZ1, COPZ2, DCTN1, DCTN2, DCTN3, DCTN4, DCTN5, DCTN6, DYNC1H1, DYNC1I1, DYNC1I2, DYNC1LI1, DYNC1LI2, DYNLL1, DYNLL2, FOLR1, GALNT1, GALNT2, INS, KDELR1, KIF11, KIF15, KIF18A, KIF22, KIF23, KIF26A, KIF2A, KIF2B, KIF2C, KIF3A, KIF3B, KIF3C, KIF4A, KIF4B, KIF5A, KIFAP3, KLC1, KLC2, RAB1B, RAB6A, RACGAP1, S100B, SPTA1, SPTAN1, SPTB, SPTBN1, SPTBN2, SPTBN4, SPTBN5, TMED10, TMED2, TMED3, TMED7, TMED9, USO1, YKT6.
- CAPZA1 is functionally linked, without direction, to [same complex] CASK, CDH23, CIB2, CLIC5, EPB41L1, EPB41L3, EPS8, EPS8L2, ESPN, ESPNL, EZR, FSCN2, GRXCR1, GRXCR2, LHFPL5, MSN, MYH9, MYO15A, MYO1C, MYO3A, MYO3B, MYO7A, PAFAH1B1, PCDH15, PJVK, PLS1, RDX, RIPOR2, TMC1, TMC2, TMIE, TPRN, TRIOBP, TWF1, TWF2, USH1C, USH1G, WHRN, XIRP2.
- CAPZA1 is functionally linked, without direction, to [shared input] ACTR1B, CAPZA2, CAPZA3, COG1, COG2, COG3, COG4, COG5, COG6, COG7, COG8, GOLGA2, GOLGB1, GORASP1, HLA-DPA1, HLA-DPB1, HLA-DQA1, HLA-DQA2, HLA-DQB1, HLA-DQB2, HLA-DRA, HLA-DRB1, HLA-DRB3, HLA-DRB4, HLA-DRB5, OSBPL1A, RAB7A, RILP, TMEM115.